BBC3: innate immunity interactions
Curated in InnateDB. Organism: Homo sapiens.

TP53 physically associates with BBC3 promoter (physical association; BBC3 DNA). chromatin immunoprecipitation assay, hepatocyte, hepatoma cell line, PMID 19901969